Relations of Homo sapiens UQCC6 in Comparative Toxicogenomics Database, through Pathway Commons
Gene-to-gene relations here were derived automatically, often by joining two papers through a shared chemical. They need not mean that one gene acts on the other.

UQCC6 has its expression controlled by NOG [PMID 27188386].
UQCC6 has its state changed by AQP7 [PMID 11972053, 32406909]; AQP9 [PMID 11972053, 19341753, 32406909]; AS3MT [PMID 28537708, 32406909]; CTSL [PMID 23968587, 32406909]; GSTO1 [PMID 16930657, 32406909]; PNP [PMID 12928150, 19248796, 32406909]; SLCO1B1 [PMID 16479312, 32406909].
UQCC6 is affected by Arsenic [PMID 25304211]; all-trans-retinoic acid [PMID 33167477]; arsenite(3-) [PMID 32406909]; dorsomorphin [PMID 27188386]; methylmercury chloride [PMID 28001369]; valproic acid [PMID 23179753, 26272509, 27188386, 28001369].
UQCC6 is in a complex with G3BP1.